Candidate Homo sapiens genes, from OCR of the figure and alias matching: LRP6, LRP5, CTNNB1

Caption: Simplified overview of the canonical Wnt/β-catenin signaling pathway. (left panel) In the absence of a Wnt signal, β-catenin is sequestered in the destruction complex containing the scaffold proteins APC and Axin, and sequentially phosphorylated by the kinases CK1 and GSK3. This results in degradation of β-catenin via the uiquitin-proteasome pathway. In the nucleus, Tcf/Lef target genes are repressed through recruitment of transcriptional co-repressors including Groucho. (right panel) Upon Wnt signaling, Frz-Dsh complex formation and the sequential phosphorylation of LRP5/6 by GSK3 and CK1 promote translocation of Axin to the plasma membrane, leading to inactivation of the destruction complex. Stabilized β-catenin then enters the nucleus and forms a complex with Tcf/Lef factors to stimulate expression of Wnt target genes by recruiting various co-activators such as CBP. β-Catenin is also a key component of cell-cell adhesion, linking cadherins to the actin cytoskeleton.
Paper: Fine-tuning of nuclear β-catenin by Chibby and 14-3-3. Ken-Ichi Takemaru, et al. Cell Cycle. ;8(2):210-213. PMC2810615, F1
Pathway figure: Simplified overview of the canonical Wnt/Beta-catenin signaling pathway
